Pathway figure: Overview of aliphatic GSL biosynthesis and activation in Arabidopsis thaliana
Paper: Natural genetic variation in Arabidopsis thaliana defense metabolism genes modulates field fitness. Rachel Kerwin, et al. eLife. 2015;4:e05604. PMC4396512, F1
Possible Homo sapiens genes, matched automatically to the figure's text: CTSA, ESM1, MAML1, PRDX6

Caption: Arrows represent the steps involved in aliphatic glucosinolate (GSL) biosynthesis that have been validated through laboratory experiments and are naturally variable within A. thaliana. Gene names are listed next to or above the arrows. (A) Regulation of aliphatic GSL biosynthesis. The transcription factors MYB28 and MYB29 control accumulation of aliphatic GLS. A double knockout in these genes results in no aliphatic GLS accumulation, while a single knockout in these genes leads to a 50% reduction in aliphatic GSL (myb28) or a 25% reduction in aliphatic GSL (myb29), compared to WT Col-0. The biosynthetic enzymes MAM1 and AOP2 also influence aliphatic GLS accumulation and a non-functional allele at either locus leads to decreased GSL accumulation. (B) Amino acid chain elongation. During chain elongation, carbons are added to a methionine precursor through a series of reactions producing an elongated amino acid. Variation at the Elong locus controls the number of carbons added to the amino acid precursor and therefore, the length of the GSL side chain, R. A functional allele at this locus, MAM1, leads primarily to accumulation of GSL with four carbon (4C) length side chains, whereas a non-functional allele, gsm1 leads to accumulation of GSL with three carbon (3C) length side chains. The elongated amino acid is subsequently converted into a GLS via the core pathway (not shown). (C) Side chain modification. The GSL compounds produced can then undergo a series of side chain modifications that lead to the suite of diverse GSL compounds found in Arabidopsis. Side chain modification is controlled by variation of GSOX1, GSOX3, AOP2, AOP3 and GSOH. GSOX1 & GSOX3 oxygenate a methylthio (MT) to methylsulfinyl (MSO) GSL. AOP2 converts MSO to alkenyl, such as allyl and but-3-enyl. AOP3, on the other hand converts only 3C length MSO to OH-propyl GSL and cannot act on the 4MSO GSL. GSOH oxygenates the 4C but-3-enyl to the OH-alkenyl GSL, OH-but-3-enyl. Since GSOH acts on but-3-enyl GSL, which is a product of AOP2, a functional AOP2 is necessary for GSOH to function and AOP2 is said to be epistatic to GSOH. Col-0 is functional for MAM1 and the GSOX's, null for both AOP2 and AOP3, and functional for GSOH, resulting in accumulation of primarily 4MSO GLS. See for images of GSL traces for each GSL genotypes in our mutant laboratory population. (D) GSL Activation. Once produced, GLS are stored in the vacuole in their stable, unreactive form until activation occurs. Upon cellular disruption, such as occurs during pathogen attack, insect herbivory or even wind damage, GLS come into contact with their own plant-made activating enzyme, myrosinase. After production, myrosinase is stored in vacuoles of idioblastic cells called myrosin bodies. Myrosinase activates the GSL compound by cleaving the glucose moiety, yielding an unstable aglycone structure that non-enzymatically rearranges to either nitriles or isothiocyanates, depending on the presence of the co-activators ESM1 and ESP.DOI: http://dx.doi.org/10.7554/eLife.05604.003
